BglR1 regulon
Caulobacter sp. K31, RegPrecise 3

Biological process: Beta-glucosides utilization
Effector: Beta-glucoside; Glucose
Regulator family: LacI
Regulator locus tag: Caul_2062
Regulog: BglR1 - Caulobacterales
Regulator type: Transcription factor
Regulation mode: repressor
Size: 2 genes in 1 operons
Method: comparative genomics reconstruction; positions are relative to the first gene's start codon

Regulated operons:
- omp(Bgl)1-thl1. Site: TGTTGGAAGCGCTTCCAATG at -108 (score 6.9). Genes: omp(Bgl)1 (Caul_2063): TonB-dependent uoter membrane transporter for beta-glucosides; thl1 (Caul_2064): Tryptophan halogenase.
